MNXR194391: reaction in the MetaNetX namespace

Reaction: 3-hydroxydodecanoyl-CoA + H2O = 3-hydroxydodecanoate + H(+) + CoA
Mass and charge balanced.

The same reaction in each source database:
- Rhea 65232: 3-hydroxydodecanoyl-CoA + H2O = 3-hydroxydodecanoate + CoA + H(+)
